Possible Homo sapiens genes, matched automatically to the figure's text: SLC10A2

Caption: Aspects of bile acid homeostasis that are regulated by the intestinal microbiota. The rate-limiting enzyme for the classical pathway is cholesterol 7α-hydroxylase (CYP7A1) whereas the first enzyme for the alternative pathway is sterol-27 hydroxylase (CYP27A1). The expression of both of these enzymes, along with other enzymes involved in the biosynthesis of bile acids (e.g. oxysterol 7α-hydroxylase; CYP7B1, acting in the alternative pathway), is regulated by the intestinal microbiota. In humans, primary bile acids are conjugated with glycine or taurine in the liver. The synthesis of taurine is regulated by the microbiota and so is the first enzyme of the bile acid conjugation cascade (bile acid acyl-CoA-synthetase). In the terminal ileum, microbiota regulate ASBT expression, ultimately determining the bile acid reabsorption rate. Bile acids can be subsequently deconjugated by bile salt hydrolases and ultimately escape reabsorption by ASBT. Deconjugated primary bile acids can be converted to secondary bile acids in the colon. The enzyme responsible for the 7-dehydroxylation that converts primary to secondary bile acids is expressed in a small number of intestinal microbiota (and not the host) that belong to the Firmicutes phylum (Clostridium clusters XIVa and XI and Eubacterium genera).CYP7A1, cholesterol 7α-hydroxylase; CYP27A1, sterol-27 hydroxylase; ASBT, apical sodium-dependent bile-acid transporter.
Paper: Insights into the evolving role of the gut microbiome in nonalcoholic fatty liver disease: rationale and prospects for therapeutic intervention. Marialena Mouzaki, et al. Therap Adv Gastroenterol. 2019;12:1756284819858470. PMC6591661, Figure 2
Pathway figure: Aspects of bile acid homeostasis that are regulated by the intestinal microbiota
